PDB1, pyruvate dehydrogenase (acetyl-transferring) subunit E1 beta (Saccharomyces cerevisiae S288c)
============================================================

Lipid-related gene in the LIPID MAPS Proteome Database (LMP007508). Gene ID 852522. UniProt P32473.

Synonyms: -
Alternate names: pyruvate dehydrogenase (acetyl-transferring) subunit E1 beta
EC Number: 1.2.4.1
Catalytic Activity: Pyruvate + [dihydrolipoyllysine-residue acetyltransferase] lipoyllysine = [dihydrolipoyllysine-residue acetyltransferase] S-acetyldihydrolipoyllysine + CO(2).
Cofactor: Name=thiamine diphosphate; Xref=ChEBI:CHEBI:58937;
Function: The pyruvate dehydrogenase complex catalyzes the overall conversion of pyruvate to acetyl-CoA and CO(2).
Subcellular Location: Mitochondrion matrix.
Subunit: Pyruvate dehydrogenase (E1) is a tetramer of 2 alpha and 2 beta subunits. Eukaryotic pyruvate dehydrogenase (PDH) complexes are organized as a core consisting of the oligomeric dihydrolipoamide acetyl-transferase (E2), around which are arranged multiple copies of pyruvate dehydrogenase (E1), dihydrolipoamide dehydrogenase (E3) and protein X (E3BP) bound by non-covalent bonds.
KEGG pathways: Carbon metabolism; Citrate cycle (TCA cycle); Glycolysis / Gluconeogenesis
GO function: pyruvate dehydrogenase (acetyl-transferring) activity (IMP)
GO process: acetyl-CoA biosynthetic process from pyruvate (IDA); glycolytic process (IEA)
GO component: mitochondrial nucleoid (IDA); mitochondrial pyruvate dehydrogenase complex (IDA); mitochondrion (IMP)
Domains: Pyruvate dehydrogenase E1 component subunit beta; Thiamin diphosphate-binding fold; Transketolase, C-terminal; Transketolase, C-terminal/Pyruvate-ferredoxin oxidoreductase, domain II; Transketolase-like, pyrimidine-binding domain